Schematic presentation of the NFKB signaling network in radiation-induced adaptive radioresistance
NF-κB-mediated adaptive resistance to ionizing radiation. Kazi Mokim Ahmed, et al. Free Radic Biol Med. ;44(1):1-13. PMC2266095, F2

Schematic presentation of the NF-κB signaling network in radiation-induced adaptive radioresistance. Fractional ionizing radiation can directly induce DNA damage causing double-strand breaks (DSB) and single-strand breaks (SSB). The damaged DNA activates nuclear ATM, which in turn translocates to the cytoplasm to activate NF-κB via regulation of IKK activity, resulting in the dissociation of IκB from the complex and then activation of NF-κB. The reactive oxygen species (ROS) generated in cells by IR not only induce DNA damage in the nucleus but also activate NF-κB via the TRAFs pathway. Therefore, NF-κB activation by both nuclear and cytoplasmic pathways seems to be necessary for up-regulation of IR-effector genes that include at least partial antiapoptotic and cell cycle elements. The NF-κB effector genes have been shown to be necessary for an enhanced cell survival when the irradiated cells are exposed again to IR. In addition, the mitochondrial antioxidant enzyme MnSOD, which detoxifies superoxide free radicals in mitochondria, is regulated by NF-κB, which may play a key role in the regulation of the cell cycle and apoptosis, although the exact mechanism is to be elucidated.

Possible Homo sapiens genes, matched automatically to the figure's text: ATM, GADD45B, SSB, XIAP
